# hsa-miR-624-3p

Organism: Mus musculus
Source: miRTarBase
Content: experimentally tested microRNA to target interactions; genes are those of the organism named

Weak evidence from HITS-CLIP聽, PMID 24038734 (2):
Dmpk, P2ry1
